MNXR148607: dTDP-L-dihydrostreptose:streptidine-6-phosphate dihydrostreptosyltransferase

Reaction: dTDP (MNXM152) + 3 H(+) (MNXM1) + O-(1->4)-alpha-L-dihydrostreptosyl-streptidine 6-phosphate (MNXM3324) = streptidine 6-phosphate (MNXM3093) + dTDP-L-dihydrostreptose (MNXM734119)
Mass and charge balanced.
EC numbers: 2.4.2.27 (dTDP-dihydrostreptose--streptidine-6-phosphate dihydrostreptosyltransferase)

The same reaction in each source database:
- KEGG R04222 (dTDP-L-dihydrostreptose:streptidine-6-phosphate dihydrostreptosyltransferase): dTDP-L-dihydrostreptose + Streptidine 6-phosphate <=> dTDP + O-(1->4)-alpha-L-Dihydrostreptosyl-streptidine 6-phosphate
- MetaCyc 2.4.2.27-RXN: streptidine 6-phosphate + dTDP-L-dihydrostreptose => H+ + O-1,4-alpha-L-dihydrostreptosyl-streptidine 6-phosphate + dTDP
- Rhea 24392: dTDP-L-dihydrostreptose + streptidine 6-phosphate = O-(1->4)-alpha-L-dihydrostreptosyl-streptidine 6-phosphate + dTDP + H(+)
- ModelSEED rxn02947 (dTDP-L-dihydrostreptose:streptidine-6-phosphate dihydrostreptosyltransferase; R04222; dTDP-L-dihydrostreptose:streptidine-6-phosphate; dTDP-dihydrostreptose-streptidine-6-phosphate dihydrostreptosyltransferase; dihydrostreptosyltransferase; thymidine diphosphodihydrostreptose-streptidine 6-phosphate dihydrostreptosyltransferase): Streptidine 6-phosphate + dTDP-L-dihydrostreptose = dTDP + O-1,4-alpha-L-Dihydrostreptosyl-streptidine 6-phosphate
